Target: MICALL1
Organism: Homo sapiens
Identifier: Q8N3F8
Protein name: MICAL-like protein 1

Regulation collected from pathway and interaction resources:
- Signalling regulators without a cited paper, each acts on MICALL1: CDK2 [HPRD, PhosphoSite, iPTMnet, phosphoELM]
- Phosphorylation at Thr469 by CDK2 [HPRD, PhosphoSite, phosphoELM]
- Phosphorylation at Ser470 by CDK2 [HPRD, PhosphoSite, phosphoELM]
- Phosphorylation at Ser471 by CDK2 [HPRD, PhosphoSite, phosphoELM]
- Phosphorylation at Ser619 by CDK2 [HPRD, PhosphoSite]
- Phosphorylation at Ser620 by CDK2 [PhosphoSite]
- Phosphorylation at Ser621 by CDK2 [HPRD, PhosphoSite, phosphoELM]
- Binding partners, no direction known: EHD1 [HINT, IntAct; PMID 19864458, 20106972, 22456504, 27189942, 33961781, 22284051]; EHD3 [HINT, IntAct; PMID 19864458, 27189942, 33961781]; YWHAB [DOMINO, HINT, HPRD, IntAct, SPIKE; PMID 15324660, 17353931, 33961781, 35271311]; YWHAG [DOMINO, HINT, HPRD, IntAct, SPIKE; PMID 15324660, 17353931, 33961781, 35271311, 36931259]

Intercellular roles and location: intracellular
NetPath pathways: Thymic stromal lymphopoietin (TSLP)